RUNX1 (runt-related transcription factor 1)
Signalling relations curated in SPIKE. Organism: Homo sapiens.

- Upstream: MIR27A inhibits (-) RUNX1. Luciferase activity assay [Ben-Ami 2009, PMID 19114653]
- Upstream: ERK activates (+) RUNX1 by phosphorylation [Hamelin 2006, PMID 16368886]
- Upstream: MIR20A inhibits (-) RUNX1 [Fontana 2007, PMID 17589498]
- Upstream: MIR106A inhibits (-) RUNX1 [Fontana 2007, PMID 17589498]
- Upstream: MIR17 inhibits (-) RUNX1 [Fontana 2007, PMID 17589498]
- Downstream: RUNX1 activates (+) IER3 by transcription regulation [Hamelin 2006, PMID 16368886]
- Downstream: RUNX1 activates (+) CD4 by transcription regulation [Maurice 2007, PMID 17641686]
- Downstream: RUNX1 inhibits (-) MIR106A by transcription regulation [Fontana 2007, PMID 17589498]
- Downstream: RUNX1 activates (+) CSF1R by transcription regulation [Rosmarin 2005, PMID 15676205]
- Downstream: RUNX1 activates (+) IL3 by transcription regulation [Uchida 1997, PMID 9036972]
- Downstream: RUNX1 inhibits (-) MIR17 by transcription regulation [Fontana 2007, PMID 17589498]
- Downstream: RUNX1 activates (+) BLK by transcription regulation [Libermann 1999, PMID 10455134]
- Downstream: RUNX1 activates (+) ELANE by transcription regulation [Rosmarin 2005, PMID 15676205]
- Downstream: RUNX1 activates (+) MPO by transcription regulation [Rosmarin 2005, PMID 15676205]
- Downstream: RUNX1 activates (+) CSF2RA by transcription regulation [Rosmarin 2005, PMID 15676205]
- Interacts with: CDK6 (IP) [PMID 17431401]; ELF4 (Y2H) [PMID 14970218, 17145710]; CEBPA (IP) [PMID 17431401]; TLE1 (Y2H) [PMID 17145710]; SP1 (IP) [PMID 18519037]; HIPK2 (IP) [PMID 16917507]; EP300 (IP) [PMID 16917507]; CBFB (Y2H) [PMID 17145710, 17431401]; CBFA2T2 (IP) [PMID 16713569]; CREBBP (IP) [PMID 16917507]; AR [PMID 10521447]; ELF2 (Y2H) [PMID 14970218, 17145710]; KAT6B (IP) [PMID 16713569]